One subsystem of OptFlux repository model iOG654, a genome-scale metabolic model of Natronomonas pharaonis: 1 reaction.
The model file names no subsystems; reactions are grouped by the subsystem or pathway that their identifiers have in BiGG, VMH, KEGG or MetaCyc, so a group may be only a fragment of its pathway.

1. Palmitate:CoA ligase (AMP-forming)
   ATP + Hexadecanoic acid + CoA <-> AMP + Palmitoyl-CoA + Pyrophosphate + H+  (intracellular)

Subsystem: Fatty acid biosynthesis